Type: protein
Organism: Homo sapiens

Targets:
[this protein] up-regulates the activity of ARHGDIA by dephosphorylation. PMID 25666508
[this protein] up-regulates the activity of SRC by dephosphorylation at Tyr530. PMID 19350555
[this protein] down-regulates the activity of ABL1 by dephosphorylation at Tyr393. PMID 11163214
[this protein] down-regulates BCAR1 by dephosphorylation. PMID 11432829
[this protein] down-regulates the activity of ERBB2 by dephosphorylation at Tyr1196. PMID 29330094
[this protein] down-regulates GIT2 by dephosphorylation at Tyr392, Tyr592, Tyr286. PMID 16317044
[this protein] down-regulates INSR by dephosphorylation at Tyr1190, Tyr1189, Tyr999, Tyr1185. PMID 10734133, PMID 8454633
[this protein] down-regulates the activity of JAK2 by dephosphorylation at Tyr1007, Tyr1008. PMID 11731619
[this protein] down-regulates JAK2 by dephosphorylation. PMID 11731619
[this protein] down-regulates the activity of PSTPIP1 by dephosphorylation at Tyr345. PMID 11711533
[this protein] down-regulates the activity of PTK2 by dephosphorylation at Tyr397. PMID 19595712
[this protein] down-regulates PTK2 by dephosphorylation. PMID 11432829
[this protein] down-regulates the activity of PTK2B by dephosphorylation at Tyr579, Tyr402, Tyr580. PMID 11337490
[this protein] down-regulates SHC1 by dephosphorylation at Tyr349, Tyr350. PMID 8939605
[this protein] down-regulates the activity of SRC by dephosphorylation at Tyr419. PMID 18482983
[this protein] down-regulates WAS by dephosphorylation. PMID 14707117, PMID 11711533
[this protein] down-regulates the activity of WAS by dephosphorylation at Tyr291. PMID 14707117

Regulator: PTPN12
Identifier: Q05209
Protein name: Tyrosine-protein phosphatase non-receptor type 12